A KEGG ortholog group

Functional classification
* KEGG Orthology (KO) > Not Included in Pathway or Brite > Poorly characterized > Function unknown

The ortholog described above: uncharacterized protein
KEGG ortholog K07080

Genes in model organisms
* Pseudomonas aeruginosa PAO1: PA3848, PA5545
* Synechocystis sp. PCC 6803: sll1037

Cross-references
* COG: COG2358
